Chondroitin sulfate proteoglycan catabolic process (Dmel)
GO-CAM causal activity model. Organism: Drosophila melanogaster.

Steps, upstream to downstream:
1. chondroitin hydrolase activity, enabled by protein [curator inference: GO_REF:0000111]
   input: chondroitin sulfate
   occurs in: lysosome [GO_REF:0000111]
   part of: chondroitin sulfate proteoglycan catabolic process [GO_REF:0000111]
   provides input for step 2 (betaGlu beta-glucuronidase activity)
2. beta-glucuronidase activity, enabled by betaGlu [direct assay: PMID 6408073]
   occurs in: lysosome [GO_REF:0000024]
   output: D-glucopyranuronate [FB:FBrf0039685, PMID 6408073]
   part of: chondroitin sulfate proteoglycan catabolic process [GO_REF:0000024]
   provides input for step 4 (Hexo1 beta-N-acetylhexosaminidase activity) [direct assay: FB:FBrf0039685, PMID 6408073]; step 3 (protein N-acetylgalactosamine-4-sulfatase activity) [direct assay: FB:FBrf0039685, PMID 6408073]
3. N-acetylgalactosamine-4-sulfatase activity, enabled by protein [curator inference: GO_REF:0000111]
   occurs in: lysosome [GO_REF:0000111]
   part of: chondroitin sulfate proteoglycan catabolic process [GO_REF:0000111]
   provides input for step 4 (Hexo1 beta-N-acetylhexosaminidase activity)
4. beta-N-acetylhexosaminidase activity, enabled by Hexo1 [direct assay: PMID 1834255]
   occurs in: lysosome [GO_REF:0000024]
   output: N-acetyl-beta-D-galactosamine [FB:FBrf0053181, PMID 1834255]
   part of: chondroitin sulfate proteoglycan catabolic process [GO_REF:0000111]
   provides input for step 5 (betaGlu beta-glucuronidase activity) [direct assay: FB:FBrf0053181, PMID 1834255]
5. beta-glucuronidase activity, enabled by betaGlu [direct assay: PMID 6408073]
   occurs in: lysosome [GO_REF:0000024]
   output: D-glucopyranuronate [FB:FBrf0039685, PMID 6408073]; N-acetyl-beta-D-galactosamine [FB:FBrf0039685, PMID 6408073]
   part of: chondroitin sulfate proteoglycan catabolic process [GO_REF:0000024]

Gene products: Hexo1, betaGlu